Organism: Homo sapiens

Regulation collected from pathway and interaction resources:
LGI1 (Leucine-rich glioma-inactivated protein 1) acts on [this gene product] [HINT, HPRD, LMPID, Wang, connectomeDB2020; PMID 29670100, 33961781, 16990550, 18974846]
LGI4 (Leucine-rich repeat LGI family member 4) acts on [this gene product] [connectomeDB2020; PMID 18974846, 20220021]
LGI2 (Leucine-rich repeat LGI family member 2) acts on [this gene product] [connectomeDB2020; PMID 21829378]
LGI3 (Leucine-rich repeat LGI family member 3) acts on [this gene product] [connectomeDB2020; PMID 20220021]
Binding partners, no direction known: SCRIB [HINT, IntAct; PMID 24550280, 30126976]; SCRIB [HINT, IntAct; PMID 24550280, 30126976]; YWHAB [HPRD, LMPID, Lit-BM-17; PMID 18762889, 16868027]; YWHAQ [LMPID, Lit-BM-17; PMID 16868027]; YWHAZ [DOMINO, HINT, HPRD, IntAct, LMPID, Lit-BM-17, SPIKE; PMID 12589811, 16868027]

Intercellular roles and location: cell surface, cell surface enzyme, ecm regulator, extracellular, intracellular, plasma membrane, plasma membrane transmembrane, transmembrane

Target: ADAM22
Identifier: Q9P0K1
Protein name: Disintegrin and metalloproteinase domain-containing protein 22